MNXR162297: reaction in the MetaNetX namespace

Reaction: PppGpp + H2O = GTP + diphosphate
Not balanced or not checked.
Compounds:
- PppGpp (MNXM1094024; biggM:pppgpp)
- H2O (WATER; mnx:WATER), H2O, charge 0, SMILES [H]O[H]
- GTP (MNXM1103553; chebi:37565), C10H12N5O14P3, charge -4, SMILES NC1=NC2=C(N=CN2[C@@H]2O[C@H](COP(=O)([O-])OP(=O)([O-])OP(=O)([O-])[O-])[C@@H](O)[C@H]2O)C(=O)N1
- diphosphate (MNXM11; chebi:33019), HO7P2, charge -3, SMILES [H]OP(=O)([O-])OP(=O)([O-])[O-]

The same reaction in each source database:
- BiGG PPGPPDPE: GTP C10H12N5O14P3 + 7 H+ + Diphosphate = H2O H2O + PppGpp
